EC 1.14.15.35: 6-deoxyerythronolide B hydroxylase (BRENDA)
Reaction: + 2 reduced ferredoxin [iron-sulfur] cluster + 2 H+ + = + 2 oxidized ferredoxin [iron-sulfur] cluster +
Synonyms: CYP107, CYP107A1, cytochrome P450eryF, DEB hydroxylase, EC 1.14.13.188, eryF, EryFAc, EryFSa, P450eryF
BRENDA pathways: macrolide antibiotic biosynthesis
KEGG pathways: Biosynthesis of 12-, 14- and 16-membered macrolides; Biosynthesis of secondary metabolites
MetaCyc pathways: erythromycin D biosynthesis

Nagano, S.; Cupp-Vickery, J.R.; Poulos, T.L. Crystal structures of the ferrous dioxygen complex of wild-type cytochrome P450eryF and its mutants, A245S and A245T: investigation of the proton transfer system in P450eryF (2005), J. Biol. Chem., 280, 22102-22107.
Organisms: Saccharopolyspora erythraea, Saccharopolyspora erythraea NRRL 2338
Protein: eryF (Q00441) [Saccharopolyspora erythraea, Saccharopolyspora erythraea NRRL 2338]
Natural substrates and products: 6-deoxyerythronolide B + 2 reduced ferredoxin [iron-sulfur] cluster + 2 H+ + O2 -> erythronolide B + 2 oxidized ferredoxin [iron-sulfur] cluster + H2O (the enzyme is involved in the biosynthesis of the antibiotic erythromycin) [Saccharopolyspora erythraea, Saccharopolyspora erythraea NRRL 2338]
Substrates and products: 6-deoxyerythronolide B + 2 reduced ferredoxin [iron-sulfur] cluster + 2 H+ + O2 -> erythronolide B + 2 oxidized ferredoxin [iron-sulfur] cluster + H2O (direct involvement of the substrate in O2 activation) [Saccharopolyspora erythraea, Saccharopolyspora erythraea NRRL 2338]
Cofactors: heme (a heme-thiolate protein (P-450)) [Saccharopolyspora erythraea]
Function: physiological function (the enzyme is involved in the biosynthesis of the antibiotic erythromycin) [Saccharopolyspora erythraea]
Variants: A245S (activity is decreased by 84%, the active site structure including water is essentially unchanged with the exception that the OH group of Ser245 points toward the I-helix cleft to make new H-bonds with water 63 and the carbonyl group of the Ala241) [Saccharopolyspora erythraea]; A245T (more than 99% loss of activity) [Saccharopolyspora erythraea]
Crystal structure: sitting drop vapor diffusion crystallization, crystal structures of the ferrous dioxygen complex of wild-type enzyme and its mutants, A245S and A245T [Saccharopolyspora erythraea]
Names used: CYP107A1 [Saccharopolyspora erythraea]; DEB hydroxylase [Saccharopolyspora erythraea]; eryF [Saccharopolyspora erythraea]; P450eryF [Saccharopolyspora erythraea]

Shafiee, A.; Hutchinson, C.R. Macrolide antibiotic biosynthesis: isolation and properties of two forms of 6-deoxyerythronolide B hydroxylase from Saccharopolyspora erythraea (Streptomyces erythreus) (1987), Biochemistry, 26, 6204-6210.
Organisms: Saccharopolyspora erythraea
Substrates and products: (9R)-9-deoxo-9-hydroxy-6-deoxyerythronolide B + 2 reduced ferredoxin [iron-sulfur] cluster + 2 H+ + O2 -> (9R)-9-deoxo-9-hydroxyerythronolide B + 2 oxidized ferredoxin [iron-sulfur] cluster + H2O; (9S)-9-deoxo-9-hydroxy-6-deoxyerythronolide B + 2 reduced ferredoxin [iron-sulfur] cluster + 2 H+ + O2 -> (9S)-9-deoxo-9-hydroxyerythronolide B + 2 oxidized ferredoxin [iron-sulfur] cluster + H2O; 6-deoxyerythronolide B + 2 reduced ferredoxin [iron-sulfur] cluster + 2 H+ + O2 -> erythronolide B + 2 oxidized ferredoxin [iron-sulfur] cluster + H2O
Cofactors: cytochrome P450 (enzyme contains cytochrome P-450 in the low spin state with absorption maxima at 416, 532, and 565 nm, respectively)
KM: 0.0115 mM for (9R)-9-deoxo-9-hydroxy-6-deoxyerythronolide B (pH 7.3, 35°C)
Subunits: monomer (1 * 44000, SDS-PAGE)
Molecular weight: 44000 Da (PAGE)
pI: 4.6 (isoelectric focusing)
Purification: isolation of two forms, P-4501 and P-45011, by hydroxylapatite chromatography, having a P-450 content of 17.5 and 15.2 nmol/mg of protein, respectively

Andersen, J.F.; Tatsuta, K.; Gunji, H.; Ishiyama, T.; Hutchinson, C.R. Substrate specificity of 6-deoxyerythronolide B hydroxylase, a bacterial cytochrome P450 of erythromycin A biosynthesis (1993), Biochemistry, 32, 1905-1913.
Organisms: Saccharopolyspora erythraea
Substrates and products: (9R)-9-deoxo-9-hydroxy-6-deoxyerythronolide B + 2 reduced ferredoxin [iron-sulfur] cluster + 2 H+ + O2 -> (9R)-9-deoxo-9-hydroxyerythronolide B + 2 oxidized ferredoxin [iron-sulfur] cluster + H2O (hydroxylation at a rate approximately 2fold lower than the natural substrate 6-deoxyerythronolide B); (9S)-9-deoxo-9-hydroxy-6-deoxyerythronolide B + 2 reduced ferredoxin [iron-sulfur] cluster + 2 H+ + O2 -> (9S)-9-deoxo-9-hydroxyerythronolide B + 2 oxidized ferredoxin [iron-sulfur] cluster + H2O (hydroxylation at a rate approximately equal to the natural substrate 6-deoxyerythronolide B); (9S)-9-deoxo-9-hydroxy-8,8a-deoxyoleandolide + 2 reduced ferredoxin [iron-sulfur] cluster + 2 H+ + O2 -> 6-hydroxy-8,8a-deoxyoleandolide + 2 oxidized ferredoxin [iron-sulfur] cluster + H2O (substrate is identical to 6-deoxyerythronolide B except for the presence of a C13 methyl group. Hydroxylation at a rate approximately 4fold lower than the natural substrate 6-deoxyerythronolide B); 6-deoxyerythronolide B + 2 reduced ferredoxin [iron-sulfur] cluster + 2 H+ + O2 -> erythronolide B + 2 oxidized ferredoxin [iron-sulfur] cluster + H2O; 8,8a-deoxyoleandolide + 2 reduced ferredoxin [iron-sulfur] cluster + 2 H+ + O2 -> 6-hydroxy-8,8a-deoxyoleandolide + 2 oxidized ferredoxin [iron-sulfur] cluster + H2O (substrate is identical to 6-deoxyerythronolide B except for the presence of a C13 methyl group. Hydroxylation at a rate approximately 4fold lower than the natural substrate 6-deoxyerythronolide B); the ethyl substituent at the 13-position of 6-deoxyerythronolide B is important in the affinity of the substrate for the enzyme, possibly by interacting with a hydrophobic active-site residue. Residue Leu76 may be in a position to interact with the C-13 ethyl group

Roberts, A.G.; Diaz, M.D.; Lampe, J.N.; Shireman, L.M.; Grinstead, J.S.; Dabrowski, M.J.; Pearson, J.T.; Bowman, M.K.; Atkins, W.M.; Campbell, A.P. NMR studies of ligand binding to P450(eryF) provides insight into the mechanism of cooperativity (2006), Biochemistry, 45, 1673-1684.
Organisms: Saccharopolyspora erythraea, Saccharopolyspora erythraea NRRL 2338
Protein: eryF (Q00441) [Saccharopolyspora erythraea, Saccharopolyspora erythraea NRRL 2338]
Crystal structure: NMR studies on lgad binding. Binding of 9-aminophenanthrene and testosterone occurs with apparent negative homotropic cooperativity for testosterone and positive homotropic cooperativity for 9-aminophenanthrene with Hill-equation-derived dissociation constants of 4 and 200 microM, respectively. Binding occurs on intermediate and fast chemical exhange time scales, respectively. The 15N-Phe NMR resonances most affected are the same in each titration, suggesting that the two ligands contact the same phenylalanines within the active site of P450eryF [Saccharopolyspora erythraea]
Names used: cytochrome P450eryF [Saccharopolyspora erythraea]; eryF [Saccharopolyspora erythraea]

Khan, K.K.; Halpert, J.R. 7-Benzyloxyquinoline oxidation by P450eryF A245T: finding of a new fluorescent substrate probe (2002), Chem. Res. Toxicol., 15, 806-814.
Organisms: Saccharopolyspora erythraea, Saccharopolyspora erythraea NRRL 2338
Protein: eryF (Q00441) [Saccharopolyspora erythraea, Saccharopolyspora erythraea NRRL 2338]
Substrates and products: 9-aminophenanthrene + 2 reduced ferredoxin [iron-sulfur] cluster + 2 H+ + O2 -> ? + 2 oxidized ferredoxin [iron-sulfur] cluster + H2O [Saccharopolyspora erythraea, Saccharopolyspora erythraea NRRL 2338]; androstenedione + 2 reduced ferredoxin [iron-sulfur] cluster + 2 H+ + O2 -> ? + 2 oxidized ferredoxin [iron-sulfur] cluster + H2O [Saccharopolyspora erythraea, Saccharopolyspora erythraea NRRL 2338]; dehydroepiandrostenedione + 2 reduced ferredoxin [iron-sulfur] cluster + 2 H+ + O2 -> ? + 2 oxidized ferredoxin [iron-sulfur] cluster + H2O [Saccharopolyspora erythraea, Saccharopolyspora erythraea NRRL 2338]; enzyme demonstrates cooperative ligand binding and oxidation kinetics [Saccharopolyspora erythraea, Saccharopolyspora erythraea NRRL 2338]; testosterone + 2 reduced ferredoxin [iron-sulfur] cluster + 2 H+ + O2 -> ? + 2 oxidized ferredoxin [iron-sulfur] cluster + H2O [Saccharopolyspora erythraea, Saccharopolyspora erythraea NRRL 2338]
Cofactors: cytochrome P450 [Saccharopolyspora erythraea]
Inhibitors (-): ketoconazole (wild-type and mutant A245S show type-II binding. Mutant A245T shows type-I binding) [Saccharopolyspora erythraea]
KM: 0.0103 mM for 9-aminophenanthrene (wild-type, pH 7.5, 37°C, S50 value, Hill coefficient 1.9) [Saccharopolyspora erythraea]; 0.0312 mM for 9-aminophenanthrene (mutant A245T, pH 7.5, 37°C, S50 value, Hill coefficient 1.7) [Saccharopolyspora erythraea]; 0.261 mM for androstenedione (wild-type, pH 7.5, 37°C, S50 value, Hill coefficient 1.2) [Saccharopolyspora erythraea]; 0.277 mM for androstenedione (mutant A245T, pH 7.5, 37°C, S50 value, Hill coefficient 1.09) [Saccharopolyspora erythraea]; 0.278 mM for testosterone (wild-type, pH 7.5, 37°C, S50 value, Hill coefficient 1.64) [Saccharopolyspora erythraea]; 0.326 mM for dehydroepiandrostenedione (wild-type, pH 7.5, 37°C, S50 value, Hill coefficient 1.55) [Saccharopolyspora erythraea]
Variants: A245S (significantly increased activity with substrates testosterone and 7-benzyloxyquinoline. Contrary to wild-type, binding to inhibitor ketoconazole follows type II) [Saccharopolyspora erythraea]; A245T (increased activity with substrate 7-benzyloxyquinoline. Like wild-type, type-II binding to inhibitor ketoconazole) [Saccharopolyspora erythraea]
Names used: cytochrome P450eryF [Saccharopolyspora erythraea]; eryF [Saccharopolyspora erythraea]

Harris, D.L. Oxidation and electronic state dependence of proton transfer in the enzymatic cycle of cytochrome P450eryF (2002), J. Inorg. Biochem., 91, 568-585.
Organisms: Saccharopolyspora erythraea, Saccharopolyspora erythraea NRRL 2338
Protein: eryF (Q00441) [Saccharopolyspora erythraea, Saccharopolyspora erythraea NRRL 2338]
Substrates and products: the oxidation state dependence originates from differential proton affinities while the electronic state dependence of the reduced oxyferrous heme has its origins in subtle differences in network topologies near the transition state of the initial proton transfer event. Simultaneous diprotonation of the distal oxygen of the reduced oxyferrous heme leads to O-O bond scission, using the combined water network and 6-deoxyerythronolide B substrate protonation agents [Saccharopolyspora erythraea, Saccharopolyspora erythraea NRRL 2338]

Sen, K.; Thiel, W. Role of two alternate water networks in compound I formation in P450eryF (2014), J. Phys. Chem. B, 118, 2810-2820.
Organisms: Saccharopolyspora erythraea, Saccharopolyspora erythraea NRRL 2338
Protein: eryF (Q00441) [Saccharopolyspora erythraea, Saccharopolyspora erythraea NRRL 2338]
Crystal structure: molecular dynamics and hybrid quantum mechanics/molecular mechanics analysis. Two water networks exist around the active site, the one found in the crystal structure involving E360 and an alternative one involving E244. The first proton transfer that converts the peroxo to the hydroperoxo intermediate proceeds via the E244 water network with direct involvement of the 5-OH group of the substrate. For the second proton transfer, the computed barriers for the rate-limiting homolytic O-O cleavage are similar for the E360 and E244 pathways, and hence both glutamate residues may serve as proton source in this step [Saccharopolyspora erythraea]
Names used: CYP107A1 [Saccharopolyspora erythraea]

Cupp-Vickery, J.R.; Poulos, T.L. Structure of cytochrome P450eryF involved in erythromycin biosynthesis (1995), Nat. Struct. Biol., 2, 144-153.
Organisms: Saccharopolyspora erythraea, Saccharopolyspora erythraea NRRL 2338
Protein: eryF (Q00441) [Saccharopolyspora erythraea, Saccharopolyspora erythraea NRRL 2338]
Crystal structure: to 2.2 A resolution. The substrate is positioned with the macrolide ring perpendicular to the heme plane and contacts seven hydrophobic residues and three solvent molecules. The substrate participates in a network of hydrogen bonds that may provide a proton shuttle pathway in the oxygen cleavage reaction [Saccharopolyspora erythraea]

Weber, J.M.; Leung, J.O.; Swanson, S.J.; Idler, K.B.; McAlpine, J.B. An erythromycin derivative produced by targeted gene disruption in Saccharopolyspora erythraea (1991), Science, 252, 114-117.
Organisms: Saccharopolyspora erythraea
Function: physiological function (targeted gene diruption leads to production of 6-deoxyerythromycin A)
Names used: CYP107; eryF

Cupp-Vickery, J.R.; Poulos, T.L. Structure of cytochrome P450eryF: substrate, inhibitors, and model compounds bound in the active site (1997), Steroids, 62, 112-116.
Organisms: Saccharopolyspora erythraea
Variants: A245S (about 10fold decrease in affinity for 6-deoxyerythronolide B, and 6fold decrease in specific affinity); A245T (about 10fold decrease in affinity for 6-deoxyerythronolide B, and 1000fold decrease in specific affinity)
Crystal structure: modeling of the substrate-binding pocket with ketoconazole bound shos that the secondary nitrogen of the azole ring is coordinated to the heme iron, and nearby regions are positioned in the active site similarly to 6-deoxyerythronolide B, the remainder of the molecule extends into the active site pocket, which is occupied by water in the 6-deoxyerythronolide B complex. The large water-binding pocket in the P450eryF active site appears to provide flexibility in substrate binding and allows for molecules that are larger than 6-deoxyerythronolide B to be accommodated in the active site

Chen, D.; Feng, J.; Huang, L.; Zhang, Q.; Wu, J.; Zhu, X.; Duan, Y.; Xu, Z. Identification and characterization of a new erythromycin biosynthetic gene cluster in Actinopolyspora erythraea YIM90600, a novel erythronolide-producing halophilic actinomycete isolated from salt field (2014), PLoS ONE, 9, e108129 .
Organisms: Actinopolyspora erythraea, Actinopolyspora erythraea YIM90600, Saccharopolyspora erythraea, Saccharopolyspora erythraea NRRL2338
Protein: A0A099D4T8 (halophilic actinomycete isolated from Baicheng salt field) [Actinopolyspora erythraea, Actinopolyspora erythraea YIM90600]; eryF (Q00441) [Saccharopolyspora erythraea, Saccharopolyspora erythraea NRRL2338]
Natural substrates and products: 6-deoxyerythronolide B + reduced ferredoxin [iron-sulfur] cluster + H+ + O2 -> erythronolide B + oxidized ferredoxin [iron-sulfur] cluster + H2O (C-6 hydroxylation) [Saccharopolyspora erythraea, Actinopolyspora erythraea, Saccharopolyspora erythraea NRRL2338, Actinopolyspora erythraea YIM90600]; 6-deoxyerythronolide B + reduced ferredoxin [iron-sulfur] cluster + H+ + O2 -> erythronolide H + oxidized ferredoxin [iron-sulfur] cluster + H2O (a two-step oxidation (14-hydroxylation and 6,18-epoxyidation) via the intermediate erythronolide B) [Actinopolyspora erythraea, Actinopolyspora erythraea YIM90600]; the enzyme plays a role as a C-12 hydroxylase, rather than a C-14 hydroxylase of the erythronolide in vitro [Actinopolyspora erythraea, Actinopolyspora erythraea YIM90600]
Cofactors: cytochrome P450 [Saccharopolyspora erythraea, Actinopolyspora erythraea]; Ferredoxin [Saccharopolyspora erythraea, Actinopolyspora erythraea]; ferredoxin [iron-sulfur] cluster [Saccharopolyspora erythraea, Actinopolyspora erythraea]
Function: evolution (the Er gene cluster from Actinopolyspora erythraea strain YIM90600 shares high identity and similarity with the one of Saccharopolyspora erythraea strain NRRL2338, except for two absent genes, eryBI and eryG, correlation of genotype and chemotype) [Saccharopolyspora erythraea]; evolution (the Er gene cluster from Actinopolyspora erythraea strain YIM90600 shares high identity and similarity with the one of Saccharopolyspora erythraea strain NRRL2338, except for two absent genes, eryBI and eryG. By correlating genotype and chemotype, the biosynthetic pathways of 3'-demethyl-erythromycin C, erythronolide H (EH) and erythronolide I are proposed. Formation of erythronolide H is supposed to be sequentially biosynthesized via C-6/C-18 epoxidation and C-14 hydroxylation from 6-deoxyerythronolide B) [Actinopolyspora erythraea]; metabolism (the enzyme is involved in the biosynthetic pathway of the final erythronolide product, erythronolid A, pathway overview) [Saccharopolyspora erythraea, Actinopolyspora erythraea]
Variants: construction of an erythronolide H-producing Saccharopolyspora erythraea mutant via gene complementation is not successful. Construction of en eryF deletion mutant strainEX105 from strain ZL2001 and complementation by Actinopolyspora erythraea eryF expression [Saccharopolyspora erythraea]
pH optimum: 7.5 (assay at) [Saccharopolyspora erythraea, Actinopolyspora erythraea]
Temperature optimum: 30 °C (assay at) [Saccharopolyspora erythraea, Actinopolyspora erythraea]
Cloning: gene eryF, genetic structure, sequence comparison, recombinant expression of His6-tagged enzyme in Saccharopolyspora erythraea strain ZL2001 [Saccharopolyspora erythraea]; gene eryF, whole-genome sequencing, DNA and amino acid sequence determination and analysis, genetic structure,sequence comparison, genomic DNA of Saccharopolyspora erythraea strain ZL2001 serves as template for PCR amplification, recombinant expression of His6-tagged enzyme in Escherichia coli strain BL21(DE3), recombinant expression in and complementation fo Saccharopolyspora erythraea eryF-deletion mutant strain EX105(ZL2001) [Actinopolyspora erythraea]
Names used: eryF [Saccharopolyspora erythraea, Actinopolyspora erythraea]; EryFAc [Actinopolyspora erythraea]; EryFSa [Saccharopolyspora erythraea]